Reaction: alpha-D-Gal-(1->4)-beta-D-Gal-(1<->1')-Cer(d18:1(4E)) + H2O = beta-D-galactose + a cerebroside
Not balanced or not checked.

The same reaction in each source database:
- ModelSEED: H2O + Digalactosylceramide = beta D-Galactose + Cerebroside

Names: Digalactosylceramide galactohydrolase; R04019; rxn791_v; alpha-galactosidase
EC numbers: 3.2.1.22 (alpha-galactosidase)
Source identifiers: ModelSEED rxn15444, ModelSEED rxn33707
MetaNetX MNXR173363
